Text mining of the figure suggests these Homo sapiens genes: FAS, MTOR, RHOA, CDH5, FADD

Caption: Possible mode of action of matrikines on pulmonary arterial endothelial cells. Type IV collagen matrikines alter cell survival in endothelial cells. Arresten and canstatin activate Fas-L-mediated apoptosis (caspase 8 activation) via an unknown mechanism [,]. Upon integrin binding, arresten, canstatin, and tumstatin induce caspase-9 dependent mitochondrial apoptosis via inhibiting FAK phosphorylation [,,,]. Canstatin and tumstatin attenuate proliferation by inhibiting the FAK/PI3K/AKT/mTOR signaling pathway [,]. BM HSPGs influence cell survival and cell motility. Endostatin and endorepellin activate autophagy in a Beclin1-dependent manner [,]. In addition, endostatin and endorepellin trigger the disassembly of actin stress fibers by inhibiting caveolin-associated Src-mediated RhoA kinase [] and by activating the FAK/p38/HSP27 signaling pathway [], respectively. Hence, matrikines can interfere with crucial EC functions involved in PH pathophysiology. Receptors and signaling proteins involved in the depicted pathways, but not directly investigated in the indicated studies, are represented in gray. Fas-L, Fas ligand; FAK, focal adhesion kinase; PI3K, Phosphoinositide 3-kinases; AKT, alpha serine/threonine-protein kinase; mTOR, mammalian target of rapamycin; BM HSPGs, basement membrane heparan sulfate proteoglycans; HSP27, heat shock protein 27; EC, endothelial cells; PH, pulmonary hypertension.
Paper: Endothelial Basement Membrane Components and Their Products, Matrikines: Active Drivers of Pulmonary Hypertension?. Ayse Ceren Mutgan, et al. Cells. 2020 Sep;9(9):2029. PMC7563239, F1
Pathway figure: Possible mode of action of matrikines on pulmonary arterial endothelial cells
